Organism: Corynebacterium glutamicum ATCC 13032
Source: Abasy Atlas

Activated targets (7):
- cseE (cg1272), hypothetical protein: weak evidence
- sigB (cg2102), RNA polymerase sigma factor SigB: weak evidence
- sigE (cg1271), RNA polymerase sigma factor SigE: weak evidence
- sigH (cg0876), RNA polymerase sigma factor RpoE: weak evidence
- sigM (cg3420), RNA polymerase sigma-70 factor, ECF subfamily: weak evidence
- cg0877: weak evidence
- lexA (cg2114), LexA repressor: weak evidence

Repressed targets (1):
- cg2942: weak evidence

Regulon: relA regulon
Regulator gene: cg1861
